Reaction class: C5a-C6a:N1b+*-*+O6a:C2b+O5a-C2b+O6a
KEGG reaction class RC00957 (atom-type changes at the reaction centre, the different atoms and the matched atoms)

[Substrate-product pairs]
  Fumarate / N3-Fumaroyl-L-2,3-diaminopropanoate
  Ferulate / N-Feruloylglycine

[Reactions]
  N-Feruloylglycine + H2O <=> Ferulate + Glycine (R03579)
  ATP + Fumarate + L-2,3-Diaminopropanoate <=> AMP + Diphosphate + N3-Fumaroyl-L-2,3-diaminopropanoate (R10940)

[Orthologs]
  fumarate---(S)-2,3-diaminopropanoate ligase [EC:6.3.2.46] (K22113)
